Caption: Pupylation pathway of the Pup–proteasome system (PPS) in Mycobacterium tuberculosis (Mtb).
Paper: Synthesis and Evaluation of a Selective Fluorogenic Pup Derived Assay Reagent for Dop, a Potential Drug Target in Mycobacterium tuberculosis. Remco Merkx, et al. Chembiochem. 2012 Sep 24;13(14):2056-2060. PMC3474595, SF1
Pathway figure: Pupylation pathway of the Pup–proteasome system (PPS) in Mycobacterium tuberculosis (Mtb)
